Organism: Rattus norvegicus

Receptors in cell-cell communication lists:
- [this ligand]: listed by ConnectomeDB2025; PMID 22514275

Ligand: Lingo1